Reaction: phosphorylated [tyrosine-3-monooxygenase] + ADP = [tyrosine-3-monooxygenase] + ATP
Not balanced or not checked.
Compounds:
- phosphorylated [tyrosine-3-monooxygenase] (MNXM20933; metacycM:Phosphorylated-tyrosine-3-monooxygenases)
- ADP (MNXM40333; chebi:456216), C10H12N5O10P2, charge -3, SMILES NC1=NC=NC2=C1N=CN2[C@@H]1O[C@H](COP(=O)([O-])OP(=O)([O-])[O-])[C@@H](O)[C@H]1O
- [tyrosine-3-monooxygenase] (MNXM22309; metacycM:Tyrosine-3-monooxygenases)
- ATP (MNXM3; chebi:30616), C10H12N5O13P3, charge -4, SMILES NC1=NC=NC2=C1N=CN2[C@@H]1O[C@H](COP(=O)([O-])OP(=O)([O-])OP(=O)([O-])[O-])[C@@H](O)[C@H]1O

The same reaction in each source database:
- MetaCyc: ATP + [tyrosine-3-monooxygenase] = ADP + phosphorylated [tyrosine-3-monooxygenase]
- ModelSEED: ATP + Tyrosine-3-monooxygenases = ADP + Phosphorylated-tyrosine-3-monooxygenases

Names: STK4; 2.7.11.6-RXN.c; ATP:[tyrosine-3-monoxygenase] phosphotransferase; [tyrosine 3-monooxygenase] kinase; pheochromocytoma tyrosine hydroxylase-associated kinase; tyrosine 3-monooxygenase kinase (phosphorylating)
EC numbers: 2.7.11.6 ([tyrosine 3-monooxygenase] kinase)
Source identifiers: MetaCyc 2.7.11.6-RXN, ModelSEED rxn17693
MetaNetX MNXR115203
